PHOX2A (Homo sapiens): relations recorded in Comparative Toxicogenomics Database

PHOX2A is affected by 2-methylcholine [PMID 21179406]; 4,4'-sulfonyldiphenol [PMID 31601247]; Resveratrol [PMID 23557933]; atrazine [PMID 22378314]; benzo[a]pyrene [PMID 27901495]; doxorubicin [PMID 29803840]; fonofos [PMID 22847954]; parathion [PMID 22847954]; terbufos [PMID 22847954].